Organism: Saccharomyces cerevisiae S288C
Source: Saccharomyces Genome Database

Repressed targets (1):
- RPC53 (YDL150W), DNA-directed RNA polymerase III subunit C53: Western blot

Targets with no stated sign (1):
- YRA1 (YDR381W), RNA-binding protein YRA1: Western blot

Regulator: SIZ1
Regulator gene: YDR409W, SUMO ligase SIZ1
